Possible Homo sapiens genes, matched automatically to the figure's text: CCND1, RYR2, NPPA, KCNIP2, MYH7, BDNF

Caption: Nuclear CaMKII in pathology: context-specific misregulation across disease domains. Schematic representation of isoform- and pathway-specific consequences of nuclear CaMKII dysfunction. In cancer, CaMKIIγ sustains proliferation and survival via NF-κB, BCL-2, cyclin D1, MDR1, and BRCA1 signaling. In chemoresistance, CaMKIIγ maintains pro-survival transcriptional programs (NF-κB, HIF-1α, MDR1) and suppresses apoptosis, while tool inhibitors such as KN-93 partially restore chemosensitivity. In heart failure, CaMKIIδ isoforms drive maladaptive remodeling via RyR2 hyperphosphorylation, Ca2+ mishandling, NF-κB activation, KCNIP2 repression, and repolarization defects, promoting inflammation and apoptosis. In developmental disease, pathogenic CAMK2G mutations (CaMKIIγ) disrupt CREB/BDNF signaling and dendritic development, while CaMKIIδ mis-splicing alters cardiac gene programs (e.g., Nppa, Myh7), leading to early-onset cardiomyopathy. Collectively, these mislocalized or mistimed nuclear CaMKII signals convert adaptive decoding into maladaptive transcriptional reprogramming
Paper: Nuclear CaMKII Isoforms as Regulators of Transcription: From Developmental to Pathological Persistence. Areli Marlene Gaytán-Gómez, et al. Med Sci (Basel). 2025 Dec;13(4). PMC12642011, F6
Pathway figure: Nuclear CaMKII in pathology: context-specific misregulation across disease domains
